Pathway figure: Illustration of the positive feedback loop between tamoxifen-resistant ER-positive breast cancer cells and M2-like TAMs
Paper: Sodium/glucose cotransporter 1-dependent metabolic alterations induce tamoxifen resistance in breast cancer by promoting macrophage M2 polarization. Xingjian Niu, et al. Cell Death Dis. 2021 Jun;12(6):509. PMC8131586, F6
Candidate Homo sapiens genes, from OCR of the figure and alias matching: EGFR, EGF, TAM, STAT3, ARG1
Candidate Mus musculus genes, from OCR of the figure and alias matching: Egfr, Egf, Hif1a, Stat3, Arg1

Caption: The glucose transporter SGLT1 is overexpressed in tamoxifen-resistant breast cancer cells, which results in enhanced glycolysis and lactic acid secretion. The breast cancer cell-derived lactic acid promotes M2-like TAM polarization via the HIF-1α/STAT3 pathway. Furthermore, the M2-like TAMs activate the EGFR/PI3K/Akt pathway and ultimately upregulate SGLT1 expression to promote tamoxifen resistance in ER-positive breast cancer cells.
